MNXR111868: R08316

Reaction: Carbamazepine-o-quinone (MNXM10880) = 2,3-Dihydroxycarbamazepine (MNXM5437)
Not balanced or not checked.
Compounds:
- Carbamazepine-o-quinone (MNXM10880; chebi:80601), C15H10N2O3, charge 0, SMILES NC(=O)N1C2=CC(=O)C(=O)C=C2C=CC2=C1C=CC=C2
- 2,3-Dihydroxycarbamazepine (MNXM5437; chebi:80598), C15H12N2O3, charge 0, SMILES NC(=O)N1C2=C(C=CC=C2)C=CC2=C1C=C(O)C(O)=C2

The same reaction in each source database:
- KEGG R08316: 2,3-Dihydroxycarbamazepine <=> Carbamazepine-o-quinone
- ModelSEED rxn11844 (R08316): 2,3-Dihydroxycarbamazepine = 2 H+ + Carbamazepine-o-quinone
